Curated chemical-gene interactions, Comparative Toxicogenomics Database
Organism: Homo sapiens

The compound results in increased activity of protein:
- CASP9, CYP1A1 (PMID 27501765)

The compound results in increased expression of protein:
- AHR (PMID 27501765)

Compound: 1,2,3,5,6,7-hexachloronaphthalene (MeSH C575652)
